Pathway: L-threonine biosynthesis
Organism: Listeria monocytogenes serotype 4b (strain CLIP80459)

Class: Amino-acid biosynthesis

Sub-pathway: L-threonine from L-aspartate
Step 4 of 5: Homoserine kinase, gene thrB (Lm4b_02514), UniProt C1KYW2, EC 2.7.1.39
  L-homoserine + ATP = O-phospho-L-homoserine + ADP + H(+) [RHEA:13985]
  Location: Cytoplasm
  Evidence for the pathway: by sequence model
